Aldo-keto reductase family 1 member C2 (gene AKR1C2, UniProt P52895, HMDBP00387, locus 10p15-p14); also called 3-alpha-HSD3, Chlordecone reductase homolog HAKRD, DD-2, DD/BABP, DD2, Dihydrodiol dehydrogenase 2, Dihydrodiol dehydrogenase/bile acid-binding protein, Trans-1,2-dihydrobenzene-1,2-diol dehydrogenase, Type III 3-alpha-hydroxysteroid dehydrogenase

Organism: Homo sapiens
EC: 1.1.1.112, 1.1.1.209, 1.1.1.51, 1.1.1.62, 1.3.1.20, 1.1.1.357
Location: Cytoplasm (Potential)
General function: Involved in oxidoreductase activity
Specific function: Works in concert with the 5-alpha/5-beta-steroid reductases to convert steroid hormones into the 3-alpha/5-alpha and 3-alpha/5-beta-tetrahydrosteroids. Catalyzes the inactivation of the most potent androgen 5-alpha-dihydrotestosterone (5-alpha-DHT) to 5-alpha-androstane-3-alpha,17-beta-diol (3-alpha-diol). Has a high bile-binding ability.
Domains: Aldo_ket_red (PF00248)

Reactions
A 3-alpha-hydroxysteroid + NAD(P)(+) = a 3-oxosteroid + NAD(P)H (experimental data)
reaction R08955 (experimental data)
reaction R08957 (experimental data)
reaction R08960 (experimental data)

Associated metabolites
NAD; NADP; NADPH; Androsterone; Androstanedione; Pyrocatechol; trans-1,2-Dihydrobenzene-1,2-diol; NADH; Lithocholic acid; Chenodeoxycholic acid; Ibuprofen; Ursodeoxycholic acid; 5alpha-Dihydrodeoxycorticosterone; Hydrogen Ion; Tetrahydrodeoxycorticosterone; 5a-Pregnane-3,20-dione; Allopregnanolone; 5alpha-Pregnan-20alpha-ol-3-one; 5alpha-Pregnane-3alpha,20alpha-diol

Pathways
Chemical carcinogenesis - DNA adducts (map05204); Metabolism of xenobiotics by cytochrome P450 (map00980); Steroid hormone biosynthesis (map00140)

Gene Ontology
Biological process: digestion; daunorubicin metabolic process; doxorubicin metabolic process; prostaglandin metabolic process; positive regulation of cell proliferation; cellular response to jasmonic acid stimulus; progesterone metabolic process; response to prostaglandin stimulus; positive regulation of protein kinase B signaling cascade
Cellular component: cytoplasm
Function: catalytic activity; oxidoreductase activity
Molecular function: prostaglandin F receptor activity; trans-1,2-dihydrobenzene-1,2-diol dehydrogenase activity; bile acid binding; ketosteroid monooxygenase activity; oxidoreductase activity, acting on NADH or NADPH, quinone or similar compound as acceptor; phenanthrene 9,10-monooxygenase activity; androsterone dehydrogenase (A-specific) activity; alditol:NADP+ 1-oxidoreductase activity
Process: metabolic process; oxidation reduction

References
PMID 14702039, PMID 15489334, PMID 19608861, PMID 15164054, PMID 8274401, PMID 10672042, PMID 8486699, PMID 8573067, PMID 8011662, PMID 7959017, PMID 8920937, PMID 9716498, PMID 11513593, PMID 11514561